TELO2-interacting protein 2
KEGG ortholog K23115
Symbol: TTI2

Diseases
- Autosomal recessive intellectual developmental disorder (H00768)

Functional classification
- KEGG Orthology (KO) > Brite Hierarchies > Protein families: genetic information processing > DNA repair and recombination proteins
- DNA repair and recombination proteins > Eukaryotic type > Check point factors > Triple T complex

Genes in model organisms
- Homo sapiens (human): TTI2
- Mus musculus (house mouse): Tti2
- Arabidopsis thaliana (thale cress): AT2G39910
- Rattus norvegicus (rat): Tti2
- Danio rerio (zebrafish): tti2
- Oryza sativa japonica (Japanese rice): 4341924

References
- Hurov KE et al. A genetic screen identifies the Triple T complex required for DNA damage signaling and ATM and ATR stability. Genes Dev 24:1939-50 (2010) doi:10.1101/gad.1934210
